Schematic representation of cyclooxygenase (COX) pathway
HERITABILITY OF THROMBOXANE A2 AND PROSTAGLANDIN E2 BIOSYNTHETIC MACHINERY IN A SPANISH POPULATION. Luis Vila, et al. Arterioscler Thromb Vasc Biol. ;30(1):128-134. PMC2831176, F1

Schematic representation of cyclooxygenase (COX) pathway. Formation of the main prostanoids from arachidonic acid (AAc) is depicted. PG, prostaglandin; Tx, Thromboxane; PGDS, PGD-synthase; PGES, PGE-synthase; PGFS, PGF-synthase; PGIS, PGI-synthase (prostacyclin-synthase); TxAS, thromboxane A-synthase.
